Organism: Pseudomonas aeruginosa (strain ATCC 15692 / DSM 22644 / CIP 104116 / JCM 14847 / LMG 12228 / 1C / PRS 101 / PAO1)

Regulator: Histidine utilization repressor, gene hutC (PA5105), UniProt Q9HU78
  Function: Repressor which binds to the hutP region in the histidine utilization (hut) operon. It blocks the expression of all the hut genes in the absence of inducer (By similarity).

Sub-pathway: N-formimidoyl-L-glutamate from L-histidine
Step 1 of 3: Histidine ammonia-lyase, gene hutH (PA5098), UniProt Q9HU85, EC 4.3.1.3
  L-histidine = trans-urocanate + NH4(+) [RHEA:21232]
  Location: Cytoplasm
  Evidence for the pathway: by sequence model
Step 2 of 3: Urocanate hydratase, gene hutU (PA5100), UniProt Q9HU83, EC 4.2.1.49
  4-imidazolone-5-propanoate = trans-urocanate + H2O [RHEA:13101]
  Cofactors: NAD(+)
  Location: Cytoplasm
  Function: Catalyzes the conversion of urocanate to 4-imidazolone-5-propionate.
  Evidence for the pathway: by sequence model
Step 3 of 3: Imidazolonepropionase, gene hutI (PA5092), UniProt Q9HU91, EC 3.5.2.7
  4-imidazolone-5-propanoate + H2O = N-formimidoyl-L-glutamate [RHEA:23660]
  Cofactors: Zn(2+), Fe(3+)
  Location: Cytoplasm
  Function: Catalyzes the hydrolytic cleavage of the carbon-nitrogen bond in imidazolone-5-propanoate to yield N-formimidoyl-L-glutamate. It is the third step in the universal histidine degradation pathway.
  Evidence for the pathway: by sequence model

Sub-pathway: L-glutamate from N-formimidoyl-L-glutamate (deiminase route)
Step 1 of 2: Formimidoylglutamate deiminase, gene hutF (PA5106), UniProt Q9HU77, EC 3.5.3.13
  N-formimidoyl-L-glutamate + H2O => N-formyl-L-glutamate + NH4(+) [RHEA:22832] PMID:16475788, PMID:17128965
  Cofactors: Zn(2+)
  Regulation: Inhibited by the metal chelator dipicolinate (PubMed:17128965). Inhibited by N-formimino-L-aspartate and N-guanidino-L-glutaric acid (PubMed:25559274).
  Function: Catalyzes the hydrolysis of N-formimino-L-glutamate to N-formyl-L-glutamate and ammonia.
  Evidence for the pathway: experimental (PMID:16475788)
Step 2 of 2: N-formylglutamate deformylase, gene hutG (PA5091), UniProt Q9HU92, EC 3.5.1.68
  N-formyl-L-glutamate + H2O => formate + L-glutamate [RHEA:12476] PMID:16475788
  Evidence for the pathway: experimental (PMID:16475788)

Sub-pathway: L-glutamate from N-formimidoyl-L-glutamate (hydrolase route)
Step 1 of 1: Formimidoylglutamase, gene PA3175, UniProt Q9HZ59, EC 3.5.3.8
  N-formimidoyl-L-glutamate + H2O = formamide + L-glutamate [RHEA:22492] PMID:16475788
  Cofactors: Mn(2+)
  Evidence for the pathway: experimental (PMID:16475788)

Pathway: L-histidine degradation into L-glutamate (amino-acid degradation) in Pseudomonas aeruginosa (strain ATCC 15692 / DSM 22644 / CIP 104116 / JCM 14847 / LMG 12228 / 1C / PRS 101 / PAO1).
